argI
Escherichia coli K-12 MG1655, RegulonDB 14.5

Location: 4477307-4478311, reverse strand
Promoter sequences: the transcription start is the capital letter

Genes in order:
1. argI (b4254): ornithine carbamoyltransferase ArgI

Transcription units:
- argI, from promoter argIp (sigma70), start -33 from argI, sequence gtgacaaagatttatgctttagacttgcaaatgaataatcatccatataaattgaattttAattcattgaggcgttagcca; activated by DksA-ppGpp, ppGpp; repressed by ArgR-L-arginine. Unrated evidence, PMID 6348703, 32211022.
